Pathway figure: SMYD3/ITGB6/TGFB1 Positive Feedback Loop Promotes the Invasion and Adhesion of Ovarian Cancer Spheroids
Paper: A SMYD3/ITGB6/TGFβ1 Positive Feedback Loop Promotes the Invasion and Adhesion of Ovarian Cancer Spheroids. Yahui Jiang, et al. Front Oncol. 2021;11:690618. PMC8490739, F7
Text mining of the figure suggests these Homo sapiens genes: SMYD3, ITGB6, TGFB1, CDH1, CDH2

Caption: Schematic model of the role of the SMYD3/ITGB6/TGFβ1 positive feedback loop in promoting the invasion and adhesion of ovarian cancer spheroids. In ovarian cancer spheroids, SMYD3 can increase the expression of ITGB6. When latent TGFβ1 binds to ITGB6 on the cell surface, TGFβ1 is activated and upregulates the expression of N-cadherin, Snail, Vimentin as well as downregulates E-cadherin to enhance the invasion and adhesion of ovarian cancer spheroids by stimulating the Smad3 pathway. Ovarian cancer spheroids can release more latent TGFβ1 at the same time. In addition, TGFβ1 can also facilitate the expression of SMYD3 and ITGB6 in a feedback manner.
